Compound: (10S)-Juvenile hormone III diol
KEGG compound C16505

[Properties]
  Formula: C16H28O4
  Exact mass: 284.1988
  Mol weight: 284.3911

[Reactions]
  (10S)-Juvenile hormone III diol + H2O <=> (10S)-Juvenile hormone III acid diol + Methanol (R08150, EC 3.1.1.59)
  Juvenile hormone III + H2O <=> (10S)-Juvenile hormone III diol (R08153)
  (10S)-Juvenile hormone III diol + ATP <=> (10S)-Juvenile hormone III diol phosphate + ADP (R08154)

[Pathways]
  Insect hormone biosynthesis (map00981)

[Cross-references]
  PubChem: 47205801
  ChEBI: 80537
  NIKKAJI: J2.802.823G
